6,7-dimethoxy-3-phenylquinoxaline
Mus musculus, Comparative Toxicogenomics Database, MeSH C106250

Interactions in context:
- [Arsenic Trioxide co-treated with 6,7-dimethoxy-3-phenylquinoxaline] results in decreased activity of MAPK1 protein (PMID 17050201)
- [Arsenic Trioxide co-treated with 6,7-dimethoxy-3-phenylquinoxaline] results in decreased activity of MAPK3 protein (PMID 17050201)
